MNXR132119: trans-cinnamate 4-monooxygenase

Reaction: 2-Methyl-4-hydroxycinnamate (MNXM165966) + NADP(+) (MNXM5) + H2O (WATER) = 2-Methylcinnamate (MNXM165971) + O2 (MNXM735438) + NADPH (MNXM738702)
Not balanced or not checked.
EC numbers: 1.14.14.91 (trans-cinnamate 4-monooxygenase)

The same reaction in each source database:
- SABIO-RK 13541: H+ + NADPH + O2 + 2-Methylcinnamate = H2O + NADP+ + 2-Methyl-4-hydroxycinnamate
